# LexA regulon

Organism: Roseovarius nubinhibens ISM
Source: RegPrecise 3
Regulator type: Transcription factor
Regulation mode: repressor
Size: 9 genes in 7 operons
Method: comparative genomics reconstruction; positions are relative to the first gene's start codon

Regulated operons:
- uvrD. Site: GAACAATCGCGGAAC at -56 (score 0.4). Genes: uvrD (ISM_13365): ATP-dependent DNA helicase II.
- lexA. Site: ACACAAAACGAGAAC at -58 (score -0.5). Genes: lexA (ISM_14765): SOS-response repressor and protease LexA (EC 3.4.21.88).
- ruvC-ruvA-ruvB. Site: GTTCTTGTTTCGTGC at -60 (score 5.2). Genes: ruvC (ISM_03450): Crossover junction endodeoxyribonuclease RuvC (EC 3.1.22.4); ruvA (ISM_03445): Holliday junction DNA helicase RuvA; ruvB (ISM_03440): Holliday junction DNA helicase RuvB.
- uvrA. Site: GTTCACAGTTTGTTC at -77 (score 4.9). Genes: uvrA (ISM_10865): Excinuclease ABC subunit A.
- PF04055. Site: GTTCGCGGTTTGTTC at -27 (score 5.1). Genes: PF04055 (ISM_13455): Radical SAM domain protein.
- recA. Sites: GTTCTCATTTTGTGC at -118 (score 5.3); GAACAGCACGCGAAC at -90 (score 0.7). Genes: recA (ISM_14955): Recombinase A.
- PF06319. Site: GTTCCCGCTTCGTTC at -26 (score 5.1). Genes: PF06319 (ISM_00090): Transcription elongation factor.

Biological process: SOS response
Effector: DNA damage
Regulator family: LexA
Regulator locus tag: ISM_14765
Regulog: LexA - Rhodobacterales
